Relations of Homo sapiens TSTD3 in Comparative Toxicogenomics Database, through Pathway Commons

TSTD3 is affected by Lactic Acid [PMID 30851411]; S-(1,2-dichlorovinyl)-L-cysteine [PMID 35811015]; alpha phellandrene [PMID 25075043]; benzo[a]pyrene [PMID 30157460]; bisphenol A [PMID 25181051, 31715268, 33221593]; cisplatin [PMID 27392435]; sunitinib [PMID 31533062]; urethane [PMID 28818685].